Secretion monitor (secM, b0097, UniProt P62395)

Organism: Escherichia coli K-12 MG1655
General function: regulation of translation
Specific function: Regulates secA expression by translational coupling of the secM secA operon. Ribosomes translating the C-terminal region of secM can disrupt an RNA repressor helix that normally blocks secA translation initiation, derepressing the expression of secA. Translational pausing of secM at Pro-166 under secretion-limiting conditions increases the duration of the disruption and thus increases secA expression. This is controlled by interaction of the secM signal peptide with secA and the translocon, possibly by secA pulling the paused secM out of the ribosome. The arrest sequence (150-FXXXXWIXXXXGIRAGP-166) is sufficient to cause arrest of unrelated proteins. Elongation arrest can be alleviated by mutations in the 23S rRNA or in ribosomal protein L22.

Gene Ontology
Function: cytosol; periplasmic space; regulation of translation; translation regulator activity